ubiquinone 9
Mus musculus, Comparative Toxicogenomics Database, MeSH C030571

Interactions in context:
- KCNJ6 gene mutant form results in decreased abundance of ubiquinone 9 (PMID 15256069)
